An enzyme

Reaction:
  1D-myo-inositol 1,4-bisphosphate + H2O = 1D-myo-inositol 4-phosphate + phosphate

Reactions in KEGG:
  1D-myo-Inositol 1,3,4-trisphosphate + H2O <=> D-myo-Inositol 3,4-bisphosphate + Orthophosphate (R03427)
  1D-myo-Inositol 1,4-bisphosphate + H2O <=> myo-Inositol 4-phosphate + Orthophosphate (R03393)

Substrates:
  1D-myo-inositol 1,4-bisphosphate; H2O

Products:
  1D-myo-inositol 4-phosphate; phosphate

Pathways:
  Inositol phosphate metabolism (map00562)
  Metabolic pathways (map01100)

This enzyme is inositol-1,4-bisphosphate 1-phosphatase.
EC 3.1.3.57
Class: Hydrolases > Acting on ester bonds > Phosphoric-monoester hydrolases
Systematic name: 1D-myo-inositol-1,4-bisphosphate 1-phosphohydrolase
Also called: inositol-polyphosphate 1-phosphatase

Comment:
  The enzyme acts on inositol 1,4-bisphosphate and inositol 1,3,4-trisphosphate (forming inositol 3,4-bisphosphate) with similar Vmax values for both substrates, but with a five-times higher affinity for the bisphosphate. Does not act on inositol 1-phosphate, inositol 1,4,5-trisphosphate or inositol 1,3,4,5-tetrakisphosphate.

Orthologs:
  3'(2'), 5'-bisphosphate nucleotidase / inositol polyphosphate 1-phosphatase (SAL, K15422): Arabidopsis AT5G09290, SAL1, AT5G63990, SAL2
  inositol polyphosphate 1-phosphatase (INPP1, K01107): human INPP1

History:
  EC 3.1.3.57 created 1989, modified 2002

References:
  Berridge MJ et al. Changes in the levels of inositol phosphates after agonist-dependent hydrolysis of membrane phosphoinositides. Biochem J 212:473-82 (1983) PMID:6309146
  Connolly TM et al. The metabolism of tris- and tetraphosphates of inositol by 5-phosphomonoesterase and 3-kinase enzymes. J Biol Chem 262:2146-9 (1987) PMID:3029066
  Inhorn RC and Majerus PW. Inositol polyphosphate 1-phosphatase from calf brain. Purification and inhibition by Li+, Ca2+, and Mn2+. J Biol Chem 262:15946-52 (1987) PMID:2824473
